A KEGG ortholog group

Pathways
- Aminoacyl-tRNA biosynthesis (map00970)

Diseases
- Myoclonic Epilepsy and Ragged-Red Fiber Disease (H01356)

Functional classification
- KEGG Orthology (KO) > Brite Hierarchies > RNA family > Non-coding RNAs
- Non-coding RNAs > Transfer RNA

The ortholog described above: tRNA Pro
KEGG ortholog K14232
Symbol: tRNA-Pro

Genes in model organisms
- Homo sapiens (human): TRP-AGG2-1, TRP-AGG1-1, TRP-AGG2-4, TRP-TGG3-2, TRP-CGG1-3, TRP-AGG2-7, TRP-CGG2-1, TRP-CGG1-1, TRP-CGG1-2, TRP-AGG2-2, TRP-TGG2-1, TRP-AGG2-3, TRP-TGG3-5, TRP-TGG1-1, TRP-AGG2-8, TRP-TGG3-3, TRP-TGG3-4, MT-TP, TRP-AGG2-5, TRP-AGG2-6, TRP-TGG3-1
- Mus musculus (house mouse): mt-Tp
- Drosophila melanogaster (fruit fly): trnP
- Caenorhabditis elegans (nematode): CELE_B0212.7, B0212.t1, C16B8.8, C16B8.t1, C16B8.t2, C16B8.t3, C18A11.t1, C29F4.t1, C48C5.6, C48C5.t1, C48C5.t3, F02H6.72, F02H6.t1, F14B4.4, F14B4.t2, F22B7.t5, F23D12.t1, F23D12.t2, F33D11.14, F33D11.t1, F46G11.11, F46G11.14, F46G11.t1, F46G11.t2, H06A10.3, H06A10.t1, K12H4.10, K12H4.t1, R04D3.t3, R11G10.t1, R11G10.t2, T14G8.t1, T22F3.t1, T22F3.t2, T22F3.t3, T22F3.t4, T23F1.8, T23F1.t2, W09D6.10, W09D6.t1, W09D6.t2, Y106G6D.t1, Y59E1B.5, Y59E1B.t2, Y71H2AM.t1, Y7A5A.18, Y7A5A.19, Y7A5A.t2, Y7A5A.t3, ZK617.10, ZK617.t1, ZK678.10, ZK678.t2, ZK678.t3, ZK678.t4, ZK678.t5, ZK899.10, ZK899.t1, ZK970.10, ZK970.11, ZK970.t1, ZK970.t2, ZK970.t3, ZK970.t4
- Saccharomyces cerevisiae (budding yeast): TRN1, SUF2, SUF9, SUF8, YNCL0001W, SUF7, YNCN0009W, YNCN0011W, SUF10, YNCO0011W, SUF11, YNCO0031W, tP(UGG)Q
- Arabidopsis thaliana (thale cress): AT1G08950, AT1G10440, AT1G20420, AT1G28720, AT1G28730, AT1G28740, AT1G28750, AT1G28770, AT1G28780, AT1G28790, AT1G28800, AT1G28810, AT1G28820, AT1G28830, AT1G28840, AT1G28850, AT1G28860, AT1G28870, AT1G28880, AT1G28890, AT1G28900, AT1G28910, AT1G28920, AT1G28930, AT1G28940, AT1G28950, AT1G28970, AT1G28980, AT1G28990, AT1G45234, AT1G45238, AT1G45240, AT1G45242, AT1G45244, AT1G45246, AT1G59880, AT1G68770, AT1G70050, AT2G07762, AT2G21360, AT2G33890, AT2G33900, AT2G33910, AT2G33920, AT2G33930, AT2G33940, AT2G33950, AT2G33960, AT2G33970, AT3G01705, AT3G05755, AT3G06335, AT3G11505, AT3G21475, AT3G27825, AT3G27845, AT3G29095, AT3G52285, AT4G03135, AT4G26225, AT4G29415, AT4G36245, AT5G18755, AT5G39535, AT5G46105, AT5G56745, trnP, trnP(TGG)
- Escherichia coli K-12 MG1655: proL, proK, proM
- Bacillus subtilis subsp. subtilis 168: trnJ-Pro, trnI-Pro, trnB-Pro
- Rattus norvegicus (rat): Trnp
- Danio rerio (zebrafish): mt-tp
- Schizosaccharomyces pombe (fission yeast): spl1, SPOM_SPCTRNAPRO.09, SPOM_SPBTRNAPRO.06, SPOM_SPBTRNAPRO.05, SPOM_SPBTRNAPRO.04, SPOM_SPBTRNAPRO.07, SPOM_SPBTRNAPRO.08, SPOM_SPATRNAPRO.01, SPOM_SPATRNAPRO.03, trnP(ugg), ScpofMt27
- Oryza sativa japonica (Japanese rice): OrsajCt144, trnP
- Mycobacterium tuberculosis H37Rv: proT, proU, proY
- Pseudomonas aeruginosa PAO1: PA2736.1, PA3031.1, PA4541.2
- Synechocystis sp. PCC 6803: trnP-CGG, trnP-GGG, trnP-UGG

References
- Komine Y et al. Genomic organization and physical mapping of the transfer RNA genes in Escherichia coli K12. J Mol Biol 212:579-98 (1990) PMID:2184240
- Castri L et al. Mitochondrial polymorphisms are associated both with increased and decreased longevity. Hum Hered 67:147-53 (2009) doi:10.1159/000181152
